MNXR180152: TR_met648_c_p

Reaction: 1-18:3-2-16:1-monogalactosyldiacylglycerol (MNXM7980) [side 1] = 1-18:3-2-16:1-monogalactosyldiacylglycerol (MNXM7980) [side 2]
Mass and charge balanced. Transport between compartments.
Compounds:
- 1-18:3-2-16:1-monogalactosyldiacylglycerol (MNXM7980; metacycM:CPD-8076), C43H74O10, charge 0, SMILES CC/C=C\C/C=C\C/C=C\CCCCCCCC(=O)OC[C@H](CO[C@@H]1O[C@H](CO)[C@H](O)[C@H](O)[C@H]1O)OC(=O)CCCCC/C=C\CCCCCCCC

The same reaction in each source database:
- ModelSEED rxn32373 (TR_met648_c_p): 1-(9Z,12Z,15Z-octadecatrienoyl)-2-(7Z-hexadecenoyl)-3-O-beta-D-galactosyl-sn-glycerol [inside] = 1-(9Z,12Z,15Z-octadecatrienoyl)-2-(7Z-hexadecenoyl)-3-O-beta-D-galactosyl-sn-glycerol [outside]
- ModelSEED rxn32374 (TR_met648_c_r): 1-(9Z,12Z,15Z-octadecatrienoyl)-2-(7Z-hexadecenoyl)-3-O-beta-D-galactosyl-sn-glycerol [inside] = 1-(9Z,12Z,15Z-octadecatrienoyl)-2-(7Z-hexadecenoyl)-3-O-beta-D-galactosyl-sn-glycerol [outside]
